Reaction: Alginate 1 units of acetylated D mannuronate and 4 units ofL guluronate (MNXM1092546) [side 1] = Alginate 1 units of acetylated D mannuronate and 4 units ofL guluronate (MNXM1092546) [side 2]
Mass and charge balanced. Transport between compartments.
Compounds:
- Alginate 1 units of acetylated D mannuronate and 4 units ofL guluronate (MNXM1092546; biggM:algac_MG_14)

The same reaction in each source database:
- BiGG: Alginate  1 units of acetylated D mannuronate and 4 units ofL guluronate [extracellular] = Alginate  1 units of acetylated D mannuronate and 4 units ofL guluronate [periplasm]
- BiGG: Alginate  1 units of acetylated D mannuronate and 4 units ofL guluronate [model boundary] = Alginate  1 units of acetylated D mannuronate and 4 units ofL guluronate [extracellular]

Names: Alginate secretion AlgE dependent; Alginate 1 units of acetylated D mannuronate and 4 units of L guluronate exchange

Source identifiers: BiGG ALGSex10, BiGG EX_algac_MG_14_e
MetaNetX MNXR154574
